TFIIE
Type: complex
Organism: Homo sapiens
Identifier: SIGNOR-C458
Members: GTF2E1, GTF2E2

Curated causal relations that act on it:
- GTF2E1 (General transcription factor IIE subunit 1) is a component of TFIIE (complex).
  Evidence (PMID 31064989; Homo sapiens): The heterodimer TFIIE (composed of the TFIIEα and TFIIEβ subunits) seems to play a pivotal role in transcription by directly influencing the transition from initiation to elongation3,4. TFIIE interacts with different factors within the PIC, including Pol II5,6 as well as with DNA immediately upstream of the transcription bubble region7,8. Furthermore, TFIIE seems to influence TFIIH activity9, although it is not clear how this molecular process can occur.
- GTF2E2 (Transcription initiation factor IIE subunit beta) is a component of TFIIE (complex).
  Evidence (PMID 31064989; Homo sapiens): The heterodimer TFIIE (composed of the TFIIEα and TFIIEβ subunits) seems to play a pivotal role in transcription by directly influencing the transition from initiation to elongation3,4. TFIIE interacts with different factors within the PIC, including Pol II5,6 as well as with DNA immediately upstream of the transcription bubble region7,8. Furthermore, TFIIE seems to influence TFIIH activity9, although it is not clear how this molecular process can occur.